Paper: PMC8067821
Pathway figure: Transcriptome Analysis Revealed Ameliorative Effects of Bacillus Based Probiotic on Immunity, Gut Barrier System, and Metabolism of Chicken under an Experimentally Induced Eimeria tenella Infection
